Cannabinol
Homo sapiens, Comparative Toxicogenomics Database, MeSH D002187

Cannabinol results in decreased activity of protein:
- ABCC1 (PMID 18619955)

Cannabinol results in increased activity of protein:
- TRPA1 (PMID 31096838)

Interactions in context:
- Cannabinol inhibits the reaction [CYP2J2 protein results in increased metabolism of anandamide] (PMID 29689453)
- CYP2J2 protein results in increased metabolism of Cannabinol (PMID 29689453)
- Cannabinol inhibits the reaction [[Medroxyprogesterone Acetate co-treated with Estradiol co-treated with Colforsin] results in increased expression of PRL mRNA] (PMID 31154070)
- Cannabinol inhibits the reaction [[Medroxyprogesterone Acetate co-treated with Estradiol co-treated with Colforsin] results in increased secretion of PRL protein] (PMID 31154070)
- [Cannabinol results in increased activity of TRPA1 protein] which results in increased uptake of Calcium (PMID 31096838)

Effects on cell and tissue processes:
- [Cannabinol results in increased activity of TRPA1 protein] which results in increased calcium ion import, in HEK293 Cells (PMID 31096838)
- [[Cannabinol results in increased activity of TRPA1 protein] which results in increased calcium ion import] which results in increased uptake of Calcium, in HEK293 Cells (PMID 31096838)
- [Cannabinol results in decreased cellular response to amyloid-beta] which results in decreased cell death, in Neurons, Cell Line, Tumor (PMID 31104297)
- [[Cannabinol results in decreased cellular response to amyloid-beta] which results in decreased cell death] which results in increased degradation of APP protein, in Neurons, Cell Line, Tumor (PMID 31104297)
- Cannabinol results in decreased cellular response to amyloid-beta, in Neurons, Cell Line, Tumor (PMID 31104297)
- Cannabinol inhibits the reaction [[Medroxyprogesterone Acetate co-treated with Estradiol co-treated with Colforsin] results in increased decidualization], in Endometrium, Stromal Cells, Cells (PMID 31154070)
- Cannabinol results in decreased heterotypic cell-cell adhesion, in Placenta, Cell Line, Tumor (PMID 31154070)
- [Cannabinol results in decreased trophoblast cell migration] which results in decreased heterotypic cell-cell adhesion, in Placenta, Cell Line, Tumor (PMID 31154070)
- Cannabinol results in decreased trophoblast cell migration, in Placenta, Cell Line, Tumor (PMID 31154070)
